Levocabastine H1-Antihistamine Blood Vessel Constriction Action Pathway (SMP0175037, PW176724)

Organism: Homo sapiens
Category: Metabolite Pathway / Drug Action

Description:
Levocabastine is a selective histamine H1 receptor antagonist indicated for the management of seasonal allergic conjunctivitis symptoms. H1-antihistamines interfere with the agonist action of histamine at the H1 receptor and are administered to attenuate inflammatory process in order to treat conditions such as allergic rhinitis, allergic conjunctivitis, and urticaria. H1-antihistamines act on H1 receptors in T-cells to inhibit the immune response, in blood vessels to constrict dilated blood vessels, and in smooth muscles of lungs and intestines to relax those muscles. Allergies causes blood vessel dilation which causes swelling (edema) and fluid leakage. Levocabastine inhibits the H1 histamine receptor on blood vessel endothelial cells. This normally activates the Gq signalling cascade which activates phospholipase C which catalyzes the production of Inositol 1,4,5-trisphosphate (IP3) and Diacylglycerol (DAG). Because of the inhibition, IP3 doesn't activate the release of calcium from the sarcoplasmic reticulum, and DAG doesn't activate the release of calcium into the cytosol of the endothelial cell. This causes a low concentration of calcium in the cytosol, and it, therefore, cannot bind to calmodulin. Calcium bound calmodulin is required for the activation of the calmodulin-binding domain of nitric oxide synthase. The inhibition of nitric oxide synthesis prevents the activation of myosin light chain phosphatase. This causes an accumulation of myosin light chain-phosphate which causes the muscle to contract and the blood vessel to constrict, decreasing the swelling and fluid leakage from the blood vessels caused by allergens.

Proteins:
Protein kinase C alpha type (PRKCA, P17252); Histamine H1 receptor (HRH1, P35367); Nitric oxide synthase, endothelial (NOS3, P29474); Voltage-dependent P/Q-type calcium channel subunit alpha-1A (CACNA1A, O00555); Voltage-dependent L-type calcium channel subunit beta-1 (CACNB1, Q02641); Voltage-dependent calcium channel subunit alpha-2/delta-2 (CACNA2D2, Q9NY47); Inositol 1,4,5-trisphosphate receptor type 1 (ITPR1, Q14643); Myosin light chain 3 (MYL3, P08590); Calmodulin-1 (CALM1, P0DP23); Myosin light chain kinase, smooth muscle (MYLK, Q15746); Phospholipase; Calmodulin

Genes in the diagram:
GNAQ, PLCB1, PPP1CB

Compounds and other labels in the diagram:
Activation; Calcium; Citrulline; diacylglycerol; FAD; Flavin Mononucleotide; Histamine; Hydrogen Ion; Inhibition; Inositol 1,4,5-trisphosphate; L-Arginine; Levocabastine; Magnesium; Manganese; NADP; NADPH; Nitric oxide; Oxygen; Phosphatidylinositol 4,5-bisphosphate; Protein; Tetrahydrobiopterin; Water

References:
PMID 22035879, PMID 7913608, PMID 2174351, PMID 26499181, PMID 2890562, PMID 6701456, PMID 6387510, PMID 4074605, PMID 6449094, PMID 29126136, PMID 6385987, PMID 7925473, PMID 12508121, PMID 3417683, PMID 3357795, PMID 2789520